A KEGG ortholog group

[Diseases]
Hereditary spastic paraplegia (H00266)
Autosomal dominant sensory ataxia (H02101)

[Functional classification]
KEGG Orthology (KO) > Brite Hierarchies > Protein families: genetic information processing > Ubiquitin system
Enzymes > 2. Transferases > 2.3  Acyltransferases > 2.3.2  Aminoacyltransferases > 2.3.2.27  RING-type E3 ubiquitin transferase
Ubiquitin system > Ubiquitin ligases (E3) > Single Ring-finger type E3 > Other single Ring-finger type E3

Name of this ortholog: E3 ubiquitin-protein ligase RNF170
KEGG ortholog K15707
Symbol: RNF170
EC: 2.3.2.27

[Genes in model organisms]
Homo sapiens (human): RNF170
Mus musculus (house mouse): Rnf170
Caenorhabditis elegans (nematode): Y38F1A.2
Arabidopsis thaliana (thale cress): AT1G22510, AT1G72175
Rattus norvegicus (rat): Rnf170
Danio rerio (zebrafish): rnf170, si:dkey-183n20.15
Oryza sativa japonica (Japanese rice): 4334720

[References]
Lu JP et al. RNF170 protein, an endoplasmic reticulum membrane ubiquitin ligase, mediates inositol 1,4,5-trisphosphate receptor ubiquitination and degradation. J Biol Chem 286:24426-33 (2011) doi:10.1074/jbc.M111.251983
